AMP biosynthesis via salvage pathway in Streptococcus pneumoniae serotype 2 (strain D39 / NCTC 7466)

Class: Purine metabolism

Sub-pathway: AMP from ADP
Step 1 of 1: Adenylate kinase, gene adk (SPD_0214), UniProt Q04ML5, EC 2.7.4.3
  AMP + ATP = 2 ADP [RHEA:12973]
  Location: Cytoplasm
  Function: Catalyzes the reversible transfer of the terminal phosphate group between ATP and AMP. Plays an important role in cellular energy homeostasis and in adenine nucleotide metabolism.
  Evidence for the pathway: by sequence model

Sub-pathway: AMP from adenine
Step 1 of 1: Adenine phosphoribosyltransferase, gene apt (SPD_1407), UniProt Q04JH1, EC 2.4.2.7
  AMP + diphosphate = 5-phospho-alpha-D-ribose 1-diphosphate + adenine [RHEA:16609]
  Location: Cytoplasm
  Evidence for the pathway: by sequence model
